Reaction: ATP + L-Valine + tRNA(Val) <-> Diphosphate + AMP + L-Valyl-tRNA(Val) (SABIO-RK)

Escherichia coli: valine---tRNA ligase (EC 6.1.1.9), valS (P07118). Source: Crucial role of conserved lysine 277 in the fidelity of tRNA aminoacylation by Escherichia coli valyl-tRNA synthetase (PMID 12475234).
  L-Valine + ATP + tRNA(Val) => AMP + Diphosphate + L-Valyl-tRNA(Val); cofactor Mg2+; recombinant; pH 7.5, 25 °C; concentration(L-Valine) 7.7e-06 M, Km(tRNA(Val)) 8e-08 M, concentration(Mg2+) 0.007 M, concentration(ATP) 0.002 M, kcat 1.7 s^-1
  L-Valine + tRNA(Val) + ATP => L-Valyl-tRNA(Val) + AMP + Diphosphate; cofactor Mg2+; recombinant; pH 7.5, 25 °C; Km(L-Valine) 4.7e-05 M, concentration(L-Valine) 7.7e-06 M, concentration(Mg2+) 0.007 M, Km(tRNA(Val)) 1e-07 M, kcat 1.5 s^-1, concentration(ATP) 0.002 M, concentration(tRNA(Val)) 8e-06 M
  tRNA(Val) + ATP + L-Valine => L-Valyl-tRNA(Val) + Diphosphate + AMP; cofactor Mg2+; kcat 0.064 s^-1, Km(tRNA(Val)) 2.6e-07 M, Km(L-Valine) 1.9e-06 M, concentration(tRNA(Val)) 8e-06 M, concentration(ATP) 0.002 M, concentration(L-Valine) 7.7e-06 M, concentration(Mg2+) 0.007 M
  ATP + tRNA(Val) + L-Valine => Diphosphate + AMP + L-Valyl-tRNA(Val); cofactor Mg2+; concentration(L-Valine) 7.7e-06 M, concentration(Mg2+) 0.002 M, concentration(ATP) 0.002 M, kcat 1.7 s^-1, concentration(tRNA(Val)) 8e-06 M, Km(L-Valine) 1.1e-05 M
Thermus thermophilus: valine---tRNA ligase (EC 6.1.1.9), valS (P96142). Source: Mechanism of molecular interactions for tRNA-Val recognition by valyl-tRNA synthetase (PMID 12554880).
  tRNA(Val) + ATP + L-Valine => Diphosphate + AMP + L-Valyl-tRNA(Val); rate law Michaelis-Menten; recombinant; pH 7.7, 65 °C; concentration(unknown compound) 5e-09 M, Km(tRNA(Val)) 1.5e-06 ± 4.4e-07 M, concentration(tRNA(Val)) 2.5e-07 to 4e-06 M, kcat/Km(tRNA(Val)) 4.4e+06 M^-1 s^-1, concentration(L-Valine) 0.0002 M, kcat 6.7 ± 2 s^-1, concentration(ATP) 0.002 M
  L-Valine + ATP + tRNA(Val) => AMP + L-Valyl-tRNA(Val) + Diphosphate; Km(tRNA(Val)) 4.2e-05 ± 8.2e-06 M, concentration(L-Valine) 0.0002 M, concentration(ATP) 0.002 M, concentration(Enzyme) 5e-07 M, concentration(tRNA(Val)) 4e-06 to 6.4e-05 M, kcat 0.36 ± 0.16 s^-1, kcat/Km(tRNA(Val)) 8500 M^-1 s^-1
  ATP + L-Valine + tRNA(Val) => AMP + Diphosphate + L-Valyl-tRNA(Val); concentration(ATP) 0.002 M, concentration(Enzyme) 5e-09 M, kcat 4.3 ± 1.3 s^-1, concentration(tRNA(Val)) 4e-06 to 6.4e-05 M, Km(tRNA(Val)) 3.1e-05 ± 1.4e-05 M, concentration(L-Valine) 0.0002 M, kcat/Km(tRNA(Val)) 1.4e+05 M^-1 s^-1
  tRNA(Val) + L-Valine + ATP => L-Valyl-tRNA(Val) + AMP + Diphosphate; rate law Michaelis-Menten; recombinant; pH 7.7, 65 °C; concentration(unknown compound) 5e-09 to 9e-09 M, Km(tRNA(Val)) 7e-07 ± 2.1e-07 M, concentration(ATP) 0.002 M, concentration(tRNA(Val)) 2.5e-07 to 8e-06 M, concentration(L-Valine) 0.0002 M, kcat/Km(tRNA(Val)) 1.9e+06 M^-1 s^-1, kcat 1.3 ± 0.4 s^-1
  ATP + L-Valine + tRNA(Val) => Diphosphate + AMP + L-Valyl-tRNA(Val); kcat 0.018 ± 0.0094 s^-1, Km(tRNA(Val)) 3.6e-05 ± 1.6e-06 M, concentration(ATP) 0.002 M, kcat/Km(tRNA(Val)) 500 M^-1 s^-1, concentration(Enzyme) 5e-07 to 1.8e-06 M, concentration(L-Valine) 0.0002 M, concentration(tRNA(Val)) 4e-06 to 4e-05 M
  ATP + L-Valine + tRNA(Val) => Diphosphate + L-Valyl-tRNA(Val) + AMP; concentration(tRNA(Val)) 2e-06 to 4e-05 M, Km(tRNA(Val)) 1.8e-05 ± 7.3e-06 M, concentration(Enzyme) 5e-09 to 1.8e-08 M, kcat 1.1 ± 0.12 s^-1, concentration(ATP) 0.002 M, kcat/Km(tRNA(Val)) 6.1e+04 M^-1 s^-1, concentration(L-Valine) 0.0002 M
  ATP + tRNA(Val) + L-Valine => Diphosphate + L-Valyl-tRNA(Val) + AMP; rate law Michaelis-Menten; recombinant; pH 7.7, 65 °C; concentration(L-Valine) 0.0002 M, Km(tRNA(Val)) 1.3e-05 ± 5.6e-06 M, kcat 4.2 ± 1.1 s^-1, kcat/Km(tRNA(Val)) 3.2e+05 M^-1 s^-1, concentration(tRNA(Val)) 2.5e-07 to 8e-06 M, concentration(ATP) 0.002 M, concentration(unknown compound) 3e-09 M
  L-Valine + tRNA(Val) + ATP => AMP + L-Valyl-tRNA(Val) + Diphosphate; rate law Michaelis-Menten; recombinant; pH 7.7, 65 °C; concentration(L-Valine) 0.0002 M, concentration(ATP) 0.002 M, concentration(tRNA(Val)) 4e-06 to 6.4e-05 M, Km(tRNA(Val)) 2.7e-05 ± 1.5e-06 M, kcat 1.2 ± 0.3 s^-1, concentration(unknown compound) 8.8e-09 M, kcat/Km(tRNA(Val)) 4.4e+04 M^-1 s^-1
  tRNA(Val) + L-Valine + ATP => Diphosphate + AMP + L-Valyl-tRNA(Val); rate law Michaelis-Menten; recombinant; pH 7.7, 65 °C; concentration(tRNA(Val)) 4e-06 to 6.4e-05 M, concentration(L-Valine) 0.0002 M, Km(tRNA(Val)) 3.1e-05 M, kcat/Km(tRNA(Val)) 6800 M^-1 s^-1, concentration(unknown compound) 3e-09 M, kcat 0.21 s^-1, concentration(ATP) 0.002 M
  ATP + tRNA(Val) + L-Valine => AMP + Diphosphate + L-Valyl-tRNA(Val); rate law Michaelis-Menten; recombinant; pH 7.7, 65 °C; concentration(ATP) 0.002 M, concentration(L-Valine) 0.0002 M, concentration(tRNA(Val)) 5e-07 to 8e-06 M, Km(tRNA(Val)) 5.5e-06 ± 4e-07 M, concentration(unknown compound) 8.8e-09 M, kcat/Km(tRNA(Val)) 9.6e+05 M^-1 s^-1, kcat 5.3 ± 0.1 s^-1